Organism: Brucella abortus (strain S19)

Sub-pathway: L-histidine from 5-phospho-alpha-D-ribose 1-diphosphate
Step 1 of 9: ATP phosphoribosyltransferase, gene hisG (BAbS19_II01740), UniProt B2SCY9, EC 2.4.2.17
  1-(5-phospho-beta-D-ribosyl)-ATP + diphosphate = 5-phospho-alpha-D-ribose 1-diphosphate + ATP [RHEA:18473]
  Location: Cytoplasm
  Evidence for the pathway: by sequence model
Step 1 of 9: ATP phosphoribosyltransferase regulatory subunit, gene hisZ (BAbS19_II01730), UniProt B2SCY8
  Location: Cytoplasm
  Function: Required for the first step of histidine biosynthesis. May allow the feedback regulation of ATP phosphoribosyltransferase activity by histidine.
  Evidence for the pathway: by sequence model
Step 2 of 9: Phosphoribosyl-ATP pyrophosphatase, gene hisE (BAbS19_I19550), UniProt B2S985, EC 3.6.1.31
  1-(5-phospho-beta-D-ribosyl)-ATP + H2O = 1-(5-phospho-beta-D-ribosyl)-5'-AMP + diphosphate + H(+) [RHEA:22828]
  Location: Cytoplasm
  Evidence for the pathway: by sequence model
Step 3 of 9: Phosphoribosyl-AMP cyclohydrolase, gene hisI (BAbS19_I10190), UniProt B2S5T1, EC 3.5.4.19
  1-(5-phospho-beta-D-ribosyl)-5'-AMP + H2O = 1-(5-phospho-beta-D-ribosyl)-5-[(5-phospho-beta-D-ribosylamino)methylideneamino]imidazole-4-carboxamide [RHEA:20049]
  Cofactors: Mg(2+), Zn(2+)
  Location: Cytoplasm
  Evidence for the pathway: by sequence model
Step 4 of 9: 1-(5-phosphoribosyl)-5-[(5-phosphoribosylamino)methylideneamino] imidazole-4-carboxamide isomerase, gene hisA (BAbS19_I19530), UniProt B2S983, EC 5.3.1.16
  1-(5-phospho-beta-D-ribosyl)-5-[(5-phospho-beta-D-ribosylamino)methylideneamino]imidazole-4-carboxamide = 5-[(5-phospho-1-deoxy-D-ribulos-1-ylimino)methylamino]-1-(5-phospho-beta-D-ribosyl)imidazole-4-carboxamide [RHEA:15469]
  Location: Cytoplasm
  Evidence for the pathway: by sequence model
Step 5 of 9: Imidazole glycerol phosphate synthase subunit HisF, gene hisF (BAbS19_I19540), UniProt B2S984, EC 4.3.2.10
  5-[(5-phospho-1-deoxy-D-ribulos-1-ylimino)methylamino]-1-(5-phospho-beta-D-ribosyl)imidazole-4-carboxamide + L-glutamine = D-erythro-1-(imidazol-4-yl)glycerol 3-phosphate + 5-amino-1-(5-phospho-beta-D-ribosyl)imidazole-4-carboxamide + L-glutamate + H(+) [RHEA:24793]
  Location: Cytoplasm
  Function: IGPS catalyzes the conversion of PRFAR and glutamine to IGP, AICAR and glutamate. The HisF subunit catalyzes the cyclization activity that produces IGP and AICAR from PRFAR using the ammonia provided by the HisH subunit.
  Evidence for the pathway: by sequence model
Step 6 of 9: Imidazoleglycerol-phosphate dehydratase, gene hisB (BAbS19_I19500), UniProt B2S980, EC 4.2.1.19
  D-erythro-1-(imidazol-4-yl)glycerol 3-phosphate = 3-(imidazol-4-yl)-2-oxopropyl phosphate + H2O [RHEA:11040]
  Location: Cytoplasm
  Evidence for the pathway: by sequence model

Pathway: L-histidine biosynthesis (amino-acid biosynthesis) in Brucella abortus (strain S19).
